MNXR105900: Y+LAT2 Utilized transport

Reaction: Na(+) [side 1] + L-isoleucine [side 1] + L-ornithine [side 2] = Na(+) [side 2] + L-isoleucine [side 2] + L-ornithine [side 1]
Mass and charge balanced. Transport between compartments.
Compounds:
- Na(+) (MNXM27; chebi:29101), Na, charge 1, SMILES [Na+]
- L-isoleucine (MNXM728337; chebi:58045), C6H13NO2, charge 0, SMILES CC[C@H](C)[C@H]([NH3+])C(=O)[O-]
- L-ornithine (MNXM741175; chebi:46911), C5H13N2O2, charge 1, SMILES [NH3+]CCC[C@H]([NH3+])C(=O)[O-]

The same reaction in each source database:
- BiGG r1989 (Y+LAT2 Utilized transport): L-Isoleucine [cytosol] + Sodium [cytosol] + Ornithine [extracellular] = Ornithine [cytosol] + L-Isoleucine [extracellular] + Sodium [extracellular]
- VMH r1989: Sodium [extracellular] + Ornithine [cytosol] + L-isoleucine [extracellular] => Sodium [cytosol] + L-isoleucine [cytosol] + Ornithine [extracellular]
